Reaction: Trans Dec 2 enoyl CoA + FADH2 = FAD + Decanoyl CoA
Not balanced or not checked.
Compounds:
- Trans Dec 2 enoyl CoA (MNXM1092803; biggM:dcd2coa)
- FADH2 (MNXM1105762; chebi:58307), C27H33N9O15P2, charge -2, SMILES CC1=CC2=C(C=C1C)N(C[C@H](O)[C@H](O)[C@H](O)COP(=O)([O-])OP(=O)([O-])OC[C@H]1O[C@@H](N3C=NC4=C3N=CN=C4N)[C@H](O)[C@@H]1O)C1=C(N2)C(=O)NC(=O)N1
- FAD (MNXM1364149; chebi:57692), C27H33N9O15P2, charge 0, SMILES CC1=CC2=C(C=C1C)N(C[C@H](O)[C@H](O)[C@H](O)COP(=O)(O)OP(=O)(O)OC[C@H]1O[C@@H](N3C=NC4=C3N=CN=C4N)[C@H](O)[C@@H]1O)C1=NC(=O)NC(=O)C1=N2
- Decanoyl CoA (MNXM730252; biggM:dccoa)

The same reaction in each source database:
- BiGG: Flavin adenine dinucleotide reduced + Trans Dec 2 enoyl CoA C31H48N7O17P3S = Flavin adenine dinucleotide oxidized + Decanoyl CoA C31H50N7O17P3S

Names: Decanoyl-CoA dehydrogenase

Source identifiers: BiGG DCCOADm
MetaNetX MNXR155690
